Pathway figure: The key aspects of glycogen and trehalose metabolism, their connections, and the enzymes involved
Paper: Endocrine and enzymatic shifts during insect diapause: a review of regulatory mechanisms. Hamzeh Izadi, et al. Front Physiol. 2025;16(NA). PMC11949959, F3

Caption: (A) The key aspects of glycogen and trehalose metabolism, their connections, and the enzymes involved. Trehalose synthesis and cryoprotectant production pathways are highlighted. It involves two key enzymes: Trehalose-6-phosphate synthase (TPS): Which catalyzes the formation of trehalose-6-phosphate from glucose-6-phosphate and UDP-glucose. Trehalose-6-phosphate phosphatase (TPP): Converts trehalose-6-phosphate into trehalose by removing the phosphate group (Silljé et al., 1999; Badaruddin et al., 2013; Seo et al., 2018). (B) This diagram illustrates glycolysis, a vital metabolic pathway that converts glucose into pyruvate, producing ATP. The process includes ten enzymatic steps, regulated by three key enzymes that manage its flow (Kunieda et al., 2006; Harris and Harper, 2015)
